Organism: Xanthomonas oryzae pv. oryzae (strain KACC10331 / KXO85)

Member: S-adenosylmethionine:tRNA ribosyltransferase-isomerase, gene queA (XOO2485), UniProt Q5GZY2, EC 2.4.99.17
  7-aminomethyl-7-carbaguanosine(34) in tRNA + S-adenosyl-L-methionine = epoxyqueuosine(34) in tRNA + adenine + L-methionine + 2 H(+) [RHEA:32155]
  Location: Cytoplasm
  Function: Transfers and isomerizes the ribose moiety from AdoMet to the 7-aminomethyl group of 7-deazaguanine (preQ1-tRNA) to give epoxyqueuosine (oQ-tRNA).
  Evidence for the pathway: by sequence model
Member: NADPH-dependent 7-cyano-7-deazaguanine reductase, gene queF (XOO4185), UniProt Q5GV34, EC 1.7.1.13
  7-aminomethyl-7-carbaguanine + 2 NADP(+) = 7-cyano-7-carbaguanine + 2 NADPH + 3 H(+) [RHEA:13409]
  Location: Cytoplasm
  Function: Catalyzes the NADPH-dependent reduction of 7-cyano-7-deazaguanine (preQ0) to 7-aminomethyl-7-deazaguanine (preQ1).
  Evidence for the pathway: by sequence model
Member: Queuine tRNA-ribosyltransferase, gene tgt (XOO2484), UniProt Q5GZY3, EC 2.4.2.29
  7-aminomethyl-7-carbaguanine + guanosine(34) in tRNA = 7-aminomethyl-7-carbaguanosine(34) in tRNA + guanine [RHEA:24104]
  Cofactors: Zn(2+)
  Function: Catalyzes the base-exchange of a guanine (G) residue with the queuine precursor 7-aminomethyl-7-deazaguanine (PreQ1) at position 34 (anticodon wobble position) in tRNAs with GU(N) anticodons (tRNA-Asp, -Asn, -His and -Tyr). Catalysis occurs through a double-displacement mechanism. The nucleophile active site attacks the C1' of nucleotide 34 to detach the guanine base from the RNA, forming a covalent enzyme-RNA intermediate. The proton acceptor active site deprotonates the incoming PreQ1, allowing a nucleophilic attack on the C1' of the ribose to form the product. After dissociation, two additional enzymatic reactions on the tRNA convert PreQ1 to queuine (Q), resulting in the hypermodified nucleoside queuosine (7-(((4,5-cis-dihydroxy-2-cyclopenten-1-yl)amino)methyl)-7-deazaguanosine).
  Evidence for the pathway: by sequence model

Pathway: tRNA-queuosine biosynthesis (trna modification) in Xanthomonas oryzae pv. oryzae (strain KACC10331 / KXO85).
